Relations of Homo sapiens H2BC7 in Comparative Toxicogenomics Database, through Pathway Commons

H2BC7 is affected by (-)-demecolcine [PMID 23649840]; Copper [PMID 20971185]; Lactic Acid [PMID 30851411]; Licochalcone B [PMID 33647349]; Vincristine [PMID 23649840]; aflatoxin B1 [PMID 27153756]; benzo[a]pyrene [PMID 20106945]; benzo[a]pyrene diol epoxide I [PMID 20382639]; berberine [PMID 27311644]; bisphenol A [PMID 29275510]; cobalt dichloride [PMID 19320972]; copper(II) sulfate [PMID 19549813]; coumestrol [PMID 19167446]; cyclosporin A [PMID 20106945, 27989131]; doxorubicin [PMID 29803840]; formaldehyde [PMID 23649840]; lucanthone [PMID 21148553]; menadione [PMID 20044591]; methylmercury chloride [PMID 28001369]; pentanal [PMID 26079696]; phenethyl isothiocyanate [PMID 26678675]; silicon dioxide [PMID 23806026, 25351596]; valproic acid [PMID 28001369, 29154799].